Regulon: ScrR regulon
Species: Burkholderia pseudomallei K96243
Database: RegPrecise 3
Biological process: Sucrose utilization
Effector: Sucrose
Regulator family: LacI
Regulator locus tag: BPSS0544
Regulog: ScrR - Burkholderia
Regulator type: Transcription factor
Regulation mode: repressor
Size: 3 genes in 2 operons
Method: comparative genomics reconstruction; positions are relative to the first gene's start codon

Regulated operons:
- scrR. Sites: TATCCAAACCGGTTTGGATG at -138 (score 6.8); AATTCAAACCGGTTTGGGCG at -116 (score 6.1). Genes: scrR (BPSS0544): Sucrose utilization transcriptional regulator ScrR, LacI family.
- sacB-scrB. Sites: CGCCCAAACCGGTTTGAATT at -92 (score 6.1); CATCCAAACCGGTTTGGATA at -70 (score 6.8). Genes: sacB (BPSS0543): Levansucrase (EC 2.4.1.10); scrB (BPSS0542): Sucrose hydrolase (EC 3.2.1.26).
